Reaction: 3-Methylbutanoyl-CoA + Acceptor <-> 3-Methylcrotonyl-CoA + Reduced acceptor (SABIO-RK)